A drug

Properties:
- Formula: C6H9N3O3. HCl
- Exact mass: 207.0411
- Mol weight: 207.61

Efficacy:
- Antibacterial, Antiprotozoal, DNA synthesis inhibitor

Targets:
- DNA

Metabolism:
- Enzyme: CYP2A6

Interactions:
- CYP inhibition: CYP2C9

Class:
- Antiparasitic
- DG01884  Imidazole antiprotozoal
- Metabolizing enzyme substrate
- DG01638  CYP2A6 substrate
- Metabolizing enzyme inhibitor
- DG01643  CYP2C9 inhibitor

This drug is Metronidazole hydrochloride (USAN).
KEGG drug D05016
Also called: Flagyl I.V. (TN)

Classification:
- Anatomical Therapeutic Chemical (ATC) classification > A ALIMENTARY TRACT AND METABOLISM > A01 STOMATOLOGICAL PREPARATIONS > A01A STOMATOLOGICAL PREPARATIONS > A01AB Antiinfectives and antiseptics for local oral treatment > A01AB17 Metronidazole
- Anatomical Therapeutic Chemical (ATC) classification > D DERMATOLOGICALS > D06 ANTIBIOTICS AND CHEMOTHERAPEUTICS FOR DERMATOLOGICAL USE > D06B CHEMOTHERAPEUTICS FOR TOPICAL USE > D06BX Other chemotherapeutics > D06BX01 Metronidazole
- Anatomical Therapeutic Chemical (ATC) classification > G GENITO URINARY SYSTEM AND SEX HORMONES > G01 GYNECOLOGICAL ANTIINFECTIVES AND ANTISEPTICS > G01A ANTIINFECTIVES AND ANTISEPTICS, EXCL. COMBINATIONS WITH CORTICOSTEROIDS > G01AF Imidazole derivatives > G01AF01 Metronidazole
- Anatomical Therapeutic Chemical (ATC) classification > J ANTIINFECTIVES FOR SYSTEMIC USE > J01 ANTIBACTERIALS FOR SYSTEMIC USE > J01X OTHER ANTIBACTERIALS > J01XD Imidazole derivatives > J01XD01 Metronidazole
- Anatomical Therapeutic Chemical (ATC) classification > P ANTIPARASITIC PRODUCTS, INSECTICIDES AND REPELLENTS > P01 ANTIPROTOZOALS > P01A AGENTS AGAINST AMOEBIASIS AND OTHER PROTOZOAL DISEASES > P01AB Nitroimidazole derivatives > P01AB01 Metronidazole
- Drug groups > Antiparasitic > DG01884  Imidazole antiprotozoal > DG00006  Metronidazole
- Drug groups > Metabolizing enzyme substrate > DG01638  CYP2A6 substrate > DG00006  Metronidazole
- Drug groups > Metabolizing enzyme inhibitor > DG01643  CYP2C9 inhibitor > DG00006  Metronidazole
- Antimicrobials > Antibacterials > Bactericidal action > Imidazole
- Antimicrobials > Antiparasitics > Agents against Amebiasis and other antiprotozoals > Nitroimidazole derivatives
- Drug metabolizing enzymes and transporters [br08309.html] > Drug metabolizing enzymes

Comment:
- Nitroimidazole derivative
- ATC code: A01AB17 D06BX01 G01AF01 J01XD01 P01AB01
- Chemical structure group: DG00006
- Product (DG00006): D00409<JP/US>

Cross-references:
- CAS: 69198-10-3
- PubChem: 47206743
- ChEBI: 50687
- LigandBox: D05016
- J-GLOBAL: J1.611.409J
